RAPGEF4: pathway-derived functional interactions
Reactome functional interaction network. Organism: Homo sapiens.

RAPGEF4 acts on [activation, catalysis] RAP1A.
RAPGEF4 acts on [activation] ABCC8, KCNJ11.
RAPGEF4 acts on [catalysis] RAP1B.
RAPGEF4 is functionally linked, without direction, to [same reaction] PRKACA, PRKACB, PRKACG, RAPGEF3.